MNXR193537: reaction in the MetaNetX namespace

Reaction: UDP + alpha-GalNAcAN-(1->2)-alpha-L-Rha-(1->2)-alpha-L-Rha-(1->3)-alpha-L-Rha-(1->2)-alpha-L-Rha-(1->3)-alpha-D-GlcNAc-PP-Und + 3 H(+) = UDP-2-acetamido-2-deoxy-alpha-D-galacturonamide + alpha-L-Rha-(1->2)-alpha-L-Rha-(1->3)-alpha-L-Rha-(1->2)-alpha-L-Rha-(1->3)-alpha-D-GlcNAc-PP-Und
Mass and charge balanced.
Compounds:
- UDP (MNXM1102128; chebi:58223), C9H11N2O12P2, charge -3, SMILES O=C1C=CN([C@@H]2O[C@H](COP(=O)([O-])OP(=O)([O-])[O-])[C@@H](O)[C@H]2O)C(=O)N1
- alpha-GalNAcAN-(1->2)-alpha-L-Rha-(1->2)-alpha-L-Rha-(1->3)-alpha-L-Rha-(1->2)-alpha-L-Rha-(1->3)-alpha-D-GlcNAc-PP-Und (MNXM1132601; metacycM:CPD-23869), C95H155N3O33P2, charge -2, SMILES CC(=O)N[C@H]1[C@@H](O[C@H]2[C@H](O[C@H]3[C@H](O[C@@H]4[C@@H](O)[C@H](C)O[C@@H](O[C@H]5[C@H](O[C@H]6[C@H](O)[C@@H](CO)O[C@H](OP(=O)([O-])OP(=O)([O-])OC/C=C(/C)CC/C=C(/C)CC/C=C(/C)CC/C=C(/C)CC/C=C(/C)CC/C=C(/C)CC/C=C(/C)CC/C=C(/C)CC/C=C(\C)CC/C=C(\C)CCC=C(C)C)[C@@H]6NC(C)=O)O[C@@H](C)[C@H](O)[C@H]5O)[C@@H]4O)O[C@@H](C)[C@H](O)[C@H]3O)O[C@@H](C)[C@H](O)[C@H]2O)O[C@H](C(N)=O)[C@H](O)[C@@H]1O
- H(+) (MNXM1; mnx:PROTON), H, charge 1, SMILES [H+]
- UDP-2-acetamido-2-deoxy-alpha-D-galacturonamide (MNXM1130082; keggC:C22245), C17H26N4O17P2, charge 0, SMILES CC(=O)N[C@H]1[C@@H](OP(=O)(O)OP(=O)(O)OC[C@H]2O[C@@H](N3C=CC(=O)NC3=O)[C@H](O)[C@@H]2O)O[C@H](C(N)=O)[C@H](O)[C@@H]1O
- alpha-L-Rha-(1->2)-alpha-L-Rha-(1->3)-alpha-L-Rha-(1->2)-alpha-L-Rha-(1->3)-alpha-D-GlcNAc-PP-Und (MNXM1132600; metacycM:CPD-23868), C87H143NO28P2, charge -2, SMILES CC(=O)N[C@H]1[C@@H](OP(=O)([O-])OP(=O)([O-])OC/C=C(/C)CC/C=C(/C)CC/C=C(/C)CC/C=C(/C)CC/C=C(/C)CC/C=C(/C)CC/C=C(/C)CC/C=C(/C)CC/C=C(\C)CC/C=C(\C)CCC=C(C)C)O[C@H](CO)[C@@H](O)[C@@H]1O[C@@H]1O[C@@H](C)[C@H](O)[C@@H](O)[C@H]1O[C@@H]1O[C@@H](C)[C@H](O)[C@@H](O[C@@H]2O[C@@H](C)[C@H](O)[C@@H](O)[C@H]2O[C@@H]2O[C@@H](C)[C@H](O)[C@@H](O)[C@H]2O)[C@H]1O
EC numbers: 2.4.1

The same reaction in each source database:
- MetaCyc RXN-21928: UDP-2-acetamido-2-deoxy-alpha-D-galacturonamide + alpha-L-Rha-(1->2)-alpha-L-Rha-(1->3)-alpha-L-Rha-(1->2)-alpha-L-Rha-(1->3)-alpha-D-GlcNAc-PP-Und => UDP + alpha-GalNAcAN-(1->2)-alpha-L-Rha-(1->2)-alpha-L-Rha-(1->3)-alpha-L-Rha-(1->2)-alpha-L-Rha-(1->3)-alpha-D-GlcNAc-PP-Und + H+
